SNORA1 (Homo sapiens): relations recorded in Comparative Toxicogenomics Database

SNORA1 is affected by (-)-epigallocatechin 3-gallate [PMID 22079256]; benzo[a]pyrene [PMID 27901495]; chromium(6+) [PMID 30690063]; potassium chromate [PMID 22079256, 22714537].